KN 62
Homo sapiens, Comparative Toxicogenomics Database, MeSH C063302

KN 62 results in decreased activity of protein:
- GSK3B, MAPKAPK2, MAPKAPK5 (PMID 10998351)

KN 62 results in increased expression of protein:
- ITGAM (PMID 17431504)

Interactions in context:
- KN 62 inhibits the reaction [Dinitrochlorobenzene results in increased expression of ATF3 mRNA] (PMID 27965148)
- [Etoposide co-treated with KN 62] results in decreased expression of BIRC3 protein (PMID 14666661)
- KN 62 results in decreased phosphorylation of and results in decreased activity of CAMK2G protein (PMID 17431504)
- KN 62 inhibits the reaction [Dibutyl Phthalate results in increased cleavage of CASP1 protein] (PMID 26586371)
- KN 62 inhibits the reaction [[Lipopolysaccharides co-treated with Adenosine Triphosphate] results in increased cleavage of CASP1 protein] (PMID 26586371)
- KN 62 inhibits the reaction [Nicotine results in increased expression of CHRNA5 mRNA] (PMID 18450646)
- KN 62 inhibits the reaction [Nicotine results in increased expression of CHRNA5 protein] (PMID 18450646)
- KN 62 inhibits the reaction [Tobacco Smoke Pollution results in increased expression of CHRNA5 mRNA] (PMID 18450646)
- KN 62 inhibits the reaction [Tobacco Smoke Pollution results in increased expression of CHRNA5 protein] (PMID 18450646)
- KN 62 inhibits the reaction [Nicotine results in increased expression of CHRNA7 mRNA] (PMID 18450646)
- KN 62 inhibits the reaction [Nicotine results in increased expression of CHRNA7 protein] (PMID 18450646)
- KN 62 inhibits the reaction [Tobacco Smoke Pollution results in increased expression of CHRNA7 mRNA] (PMID 18450646)
- KN 62 inhibits the reaction [Tobacco Smoke Pollution results in increased expression of CHRNA7 protein] (PMID 18450646)
- KN 62 inhibits the reaction [Dinitrochlorobenzene results in increased expression of CXCL8 mRNA] (PMID 27965148)
- KN 62 inhibits the reaction [2,6-diisocyanatotoluene results in increased expression of ENPP2 mRNA] (PMID 22952646)
- KN 62 inhibits the reaction [cinnamyl anthranilate results in increased expression of ENPP2 protein] (PMID 22952646)
- KN 62 inhibits the reaction [Toluene 2,4-Diisocyanate results in increased secretion of ENPP2 protein] (PMID 26072274)
- KN 62 inhibits the reaction [Hemin results in increased expression of FOS mRNA] (PMID 10381381)
- KN 62 inhibits the reaction [Dibutyl Phthalate results in increased cleavage of IL1B protein] (PMID 26586371)
- KN 62 inhibits the reaction [IL1B protein results in increased expression of VCAM1 protein] (PMID 19281832)
- KN 62 inhibits the reaction [[Lipopolysaccharides co-treated with Adenosine Triphosphate] results in increased cleavage of IL1B protein] (PMID 26586371)
- KN 62 inhibits the reaction [[3'-O-(4-benzoyl)benzoyladenosine 5'-triphosphate results in increased activity of P2RX7 protein] which results in increased secretion of IL2 protein] (PMID 21320518)
- KN 62 inhibits the reaction [2-(1'H-indole-3'-carbonyl)thiazole-4-carboxylic acid methyl ester results in increased phosphorylation of MAPK1 protein] (PMID 24469321)
- KN 62 inhibits the reaction [[3'-O-(4-benzoyl)benzoyladenosine 5'-triphosphate results in increased activity of P2RX7 protein] which results in increased phosphorylation of MAPK1 protein] (PMID 21320518)
- KN 62 inhibits the reaction [Tetrachlorodibenzodioxin results in increased phosphorylation of MAPK1 protein] (PMID 24469321)
- KN 62 inhibits the reaction [Zinc Sulfate results in increased phosphorylation of MAPK1 protein] (PMID 15355987)
- KN 62 inhibits the reaction [2-(1'H-indole-3'-carbonyl)thiazole-4-carboxylic acid methyl ester results in increased phosphorylation of MAPK3 protein] (PMID 24469321)
- KN 62 inhibits the reaction [[3'-O-(4-benzoyl)benzoyladenosine 5'-triphosphate results in increased activity of P2RX7 protein] which results in increased phosphorylation of MAPK3 protein] (PMID 21320518)
- KN 62 inhibits the reaction [Tetrachlorodibenzodioxin results in increased phosphorylation of MAPK3 protein] (PMID 24469321)
- KN 62 inhibits the reaction [Zinc Sulfate results in increased phosphorylation of MAPK3 protein] (PMID 15355987)
- KN 62 inhibits the reaction [2-(1'H-indole-3'-carbonyl)thiazole-4-carboxylic acid methyl ester results in increased phosphorylation of MAPK8 protein] (PMID 24469321)
- KN 62 inhibits the reaction [Tetrachlorodibenzodioxin results in increased phosphorylation of MAPK8 protein] (PMID 24469321)
- KN 62 inhibits the reaction [2-(1'H-indole-3'-carbonyl)thiazole-4-carboxylic acid methyl ester results in increased expression of MMP1 protein] (PMID 24469321)
- KN 62 inhibits the reaction [Tetrachlorodibenzodioxin results in increased expression of MMP1 protein] (PMID 24469321)
- KN 62 inhibits the reaction [Dibutyl Phthalate results in increased expression of NLRP3 protein] (PMID 26586371)
- KN 62 inhibits the reaction [[Lipopolysaccharides co-treated with Adenosine Triphosphate] results in increased expression of NLRP3 protein] (PMID 26586371)
- KN 62 analog binds to and results in decreased activity of P2RX7 protein (PMID 12672232)
- KN 62 binds to and results in decreased activity of P2RX7 protein (PMID 12672232)
- KN 62 inhibits the reaction [3'-O-(4-benzoyl)benzoyladenosine 5'-triphosphate results in increased activity of P2RX7 protein] (PMID 21320518)
- KN 62 inhibits the reaction [[3'-O-(4-benzoyl)benzoyladenosine 5'-triphosphate results in increased activity of P2RX7 protein] which results in increased import of Calcium] (PMID 21320518)
- KN 62 inhibits the reaction [Adenosine Triphosphate binds to and results in increased activity of P2RX7 protein] (PMID 31263019)

Effects on cell and tissue processes:
- KN 62 inhibits the reaction [Estradiol inhibits the reaction [APP protein modified form results in decreased chloride transmembrane transporter activity]], in Hippocampus, Neurons, Cells, Cultured (PMID 12527479)
- KN 62 affects folic acid transport, in Retina, Cell Line, Tumor (PMID 18207340)
- [KN 62 affects folic acid transport] which results in decreased uptake of Folic Acid, in Retina, Cell Line, Tumor (PMID 18207340)
- [Benzoates analog results in increased susceptibility to KN 62] which results in increased negative regulation of cell population proliferation, in Myeloid Cells, Cell Line, Tumor (PMID 29472718)
